DDR1
Organism: Homo sapiens
Protein name: Epithelial discoidin domain-containing receptor 1

Ligands in cell-cell communication lists:
- COL1A1 (Collagen alpha-1(I) chain): listed by Baccin 2019 (via LIANA), CellTalkDB, Cellinker (via LIANA), ConnectomeDB2025, EMBRACE (via LIANA), HPMR (via LIANA), ICELLNET v2, LIANA consensus, LRdb, NicheNet v1, NicheNet v2, OmniPath ligrecextra, Ramilowski 2015, Raredon 2019, connectomeDB2020, iTALK; ECM interaction: COL; secreted ligand; literature supported; stimulation; Collagens; PMID 16626936, 9659900, 21421911, 16440311, 9659899, 21815193, 17318226
- COL2A1 (Collagen alpha-1(II) chain): listed by Baccin 2019 (via LIANA), CellTalkDB, Cellinker (via LIANA), ConnectomeDB2025, EMBRACE (via LIANA), ICELLNET v2, LIANA consensus, LRdb, NicheNet v1, NicheNet v2, OmniPath ligrecextra, Ramilowski 2015, connectomeDB2020, iTALK; ECM interaction: COL; secreted ligand; inferred from the human pair; literature supported; predicted; PMID 16626936, 9659900, 21421911
- COL3A1 (Collagen alpha-1(III) chain): listed by Baccin 2019 (via LIANA), CellTalkDB, Cellinker (via LIANA), ConnectomeDB2025, EMBRACE (via LIANA), ICELLNET v2, LIANA consensus, LRdb, NicheNet v2, OmniPath ligrecextra, Ramilowski 2015, connectomeDB2020, iTALK; ECM interaction: COL; secreted ligand; literature supported; PMID 16626936, 9659900, 21421911, 22483115
- COL5A2 (Collagen alpha-2(V) chain): listed by Baccin 2019 (via LIANA), CellTalkDB, Cellinker (via LIANA), ConnectomeDB2025, EMBRACE (via LIANA), ICELLNET v2, LIANA consensus, LRdb, NicheNet v2, OmniPath ligrecextra, Ramilowski 2015, connectomeDB2020, iTALK; ECM interaction: COL; secreted ligand; literature supported; PMID 16626936, 9659900
- COL11A1 (Collagen alpha-1(XI) chain): listed by Baccin 2019 (via LIANA), CellTalkDB, EMBRACE (via LIANA), LIANA consensus, LRdb, NicheNet v2, OmniPath ligrecextra, Ramilowski 2015, connectomeDB2020, iTALK; secreted ligand; literature supported; PMID 9659900
- BDNF (Neurotrophic factor BDNF precursor form): listed by EMBRACE (via LIANA), LRdb, OmniPath ligrecextra, Ramilowski 2015, iTALK; putative
- C6orf15 (Uncharacterized protein C6orf15): listed by LRdb, NicheNet v2, OmniPath ligrecextra, Ramilowski 2015, iTALK; putative
- COL1A2 (Collagen alpha-2(I) chain): listed by Cellinker (via LIANA), ConnectomeDB2025, ICELLNET v2, NicheNet v2; ECM interaction: COL; PMID 16626936, 9659900, 21421911, 16440311, 9659899
- COL4A2 (Collagen alpha-2(IV) chain): listed by Cellinker (via LIANA), ConnectomeDB2025, ICELLNET v2, NicheNet v2; ECM interaction: COL; PMID 16626936, 9659900
- COL4A4 (Collagen alpha-4(IV) chain): listed by Cellinker (via LIANA), ConnectomeDB2025, ICELLNET v2, NicheNet v2; ECM interaction: COL; PMID 16626936, 9659900
- COL4A5 (Collagen alpha-5(IV) chain): listed by Cellinker (via LIANA), ConnectomeDB2025, ICELLNET v2, NicheNet v2; ECM interaction: COL; PMID 16626936, 9659900
- COL4A6 (Collagen alpha-6(IV) chain): listed by Cellinker (via LIANA), ConnectomeDB2025, ICELLNET v2, NicheNet v2; ECM interaction: COL; PMID 16626936, 9659900
- COL5A1 (Collagen alpha-1(V) chain): listed by Cellinker (via LIANA), ConnectomeDB2025, ICELLNET v2, NicheNet v2; ECM interaction: COL; PMID 16626936, 9659900
- COL5A3 (Collagen alpha-3(V) chain): listed by Cellinker (via LIANA), ConnectomeDB2025, ICELLNET v2, NicheNet v2; ECM interaction: COL; PMID 16626936, 9659900
- HLA-C (HLA class I histocompatibility antigen, C alpha chain): listed by LRdb, OmniPath ligrecextra, Ramilowski 2015, iTALK; putative
- COL4A1 (Collagen alpha-1(IV) chain): listed by Cellinker (via LIANA), ConnectomeDB2025, ICELLNET v2; ECM interaction: COL; PMID 16626936, 9659900
- COL4A3 (Collagen alpha-3(IV) chain): listed by Cellinker (via LIANA), ConnectomeDB2025, ICELLNET v2; ECM interaction: COL; PMID 16626936, 9659900
- COL8A1 (Collagen alpha-1(VIII) chain): listed by Cellinker (via LIANA), ICELLNET v2, NicheNet v2; ECM interaction: COL; PMID 16626936, 9659900
- TIMP3 (Metalloproteinase inhibitor 3): listed by Cellinker (via LIANA), LIANA consensus, NicheNet v2
- COL8A2 (Collagen alpha-2(VIII) chain): listed by Cellinker (via LIANA), NicheNet v2
- MMP14 (Matrix metalloproteinase-14): listed by Cellinker (via LIANA), NicheNet v2
- MMP15 (Matrix metalloproteinase-15): listed by Cellinker (via LIANA), NicheNet v2
- MMP16 (Matrix metalloproteinase-16): listed by Cellinker (via LIANA), NicheNet v2
- MMP2 (72 kDa type IV collagenase): listed by Cellinker (via LIANA), NicheNet v2
- MMP9 (Matrix metalloproteinase-9): listed by Cellinker (via LIANA), NicheNet v2
- TTR (Transthyretin): listed by NicheNet v1, Qiao 2014; predicted
- ADAM10 (Disintegrin and metalloproteinase domain-containing protein 10): listed by Cellinker (via LIANA)
- C1QA (Complement C1q subcomponent subunit A): listed by ConnectomeDB2025; PMID 29559654
- CDH1 (Cadherin-1): listed by NicheNet v1; predicted
- CDH2 (Cadherin-2): listed by NicheNet v1; predicted
- COL6A1 (Collagen alpha-1(VI) chain): listed by ICELLNET v2; ECM interaction: COL; PMID 16626936, 9659900
- COL6A2 (Collagen alpha-2(VI) chain): listed by ICELLNET v2; ECM interaction: COL; PMID 16626936, 9659900
- COL6A3 (Collagen alpha-3(VI) chain): listed by ICELLNET v2; ECM interaction: COL; PMID 16626936, 9659900
- COL6A5 (Collagen alpha-5(VI) chain): listed by ICELLNET v2; ECM interaction: COL; PMID 16626936, 9659900
- COL6A6 (Collagen alpha-6(VI) chain): listed by ICELLNET v2; ECM interaction: COL; PMID 16626936, 9659900
- Calcium: listed by MetaLinksDB; metabolite binding; score 800
- DDR2 (Discoidin domain-containing receptor 2): listed by Cellinker (via LIANA)
- FGF7 (Fibroblast growth factor 7): listed by NicheNet v1; predicted
- FN1 (Fibronectin): listed by NicheNet v1; predicted
- LY6G6F (Lymphocyte antigen 6 complex locus protein G6f): listed by NicheNet v2
- PKD1 (Polycystin-1): listed by NicheNet v1; predicted
- Polyethylene glycol: listed by MetaLinksDB; metabolite binding; score 800